Pathway figure: Theoretical net ATP yields from various pathways of succinate synthesis
Paper: Impact of an energy-conserving strategy on succinate production under weak acidic and anaerobic conditions in Enterobacter aerogenes. Yoshinori Tajima, et al. Microb Cell Fact. 2015;14:80. PMC4464251, F2

Caption: Theoretical net ATP yields from various pathways of succinate synthesis. Theoretical net ATP yield (mol ATP gained per mol of succinate produced) is estimated in all pathways when two moles of succinate are generated from one mole of glucose. (a) Pathway A, in which succinate is synthesized via glucose-PTS and PYC-dependent carboxylation reactions, (b) pathway B, which uses glucose-PTS and PYC+PCK co-dependent carboxylation reactions, (c) pathway C, which uses non-PTS and PCK-dependent carboxylation reactions.
